tnika (ZFIN:ZDB-GENE-030131-3767)
GO-CAM causal activity model. Organism: Danio rerio.

Annotated activities:
- tnika acts causally upstream of or within regulation of cell shape [PMID 16794032]
- tnika acts causally upstream of or within gastrulation [PMID 16794032]
- tnika acts causally upstream of or within convergent extension involved in gastrulation [PMID 16794032]